Ortholog: two-component system, LytTR family, sensor histidine kinase AgrC
KEGG ortholog K07706
Symbol: agrC, blpH, fsrC
EC: 2.7.13.3

Pathways:
* Two-component system (map02020)
* Quorum sensing (map02024)

Functional classification:
* KEGG Orthology (KO) > Brite Hierarchies > Protein families: metabolism > Protein kinases
* KEGG Orthology (KO) > Brite Hierarchies > Protein families: signaling and cellular processes > Two-component system
* Enzymes > 2. Transferases > 2.7  Transferring phosphorus-containing groups > 2.7.13  Protein-histidine kinases > 2.7.13.3  histidine kinase
* Protein kinases > Histidine kinases > LytTR family [OT]
* Two-component system > LytTR family > AgrC-AgrA (exoprotein synthesis)

Cross-references:
* COG: COG2972
* GO: 0000155

References:
* Van Wamel WJ et al. Cloning and characterization of an accessory gene regulator (agr)-like locus from Staphylococcus epidermidis. FEMS Microbiol Lett 163:1-9 (1998) PMID:9631538
